Automatic matches of the figure's words to Homo sapiens gene names (unchecked): CORIN, STAT3, GSK3B, CTNNB1

Caption: Receptors and cellular signaling pathways implicated in the antitumor effect of ANP. NHE-1, Na+/H+ exchanger isoform 1; NPRs, Natriuretic peptide receptors; TKR, Tyrosine kinase receptor; VEGF, vascular endothelial growth factor; VEGFR, VEGF receptor. Details and main function/s of the different molecular components, and references supporting the role of each molecular component and pathway in ANP antitumor action are reported in (Table ).
Paper: Atrial Natriuretic Peptide: A Magic Bullet for Cancer Therapy Targeting Wnt Signaling and Cellular pH Regulators. A. Serafino, et al. Curr Med Chem. 2014 Jul;21(21):2401-2409. PMC4063317, F5
Pathway figure: Receptors and cellular signaling pathways implicated in the antitumor effect of  ANP
